Type: complex
Organism: Homo sapiens

Curated causal relations that act on it:
UTP-B complex (complex: TBL3, PWP2, UTP6, WDR3, UTP18, WDR36) up-regulates the activity of [this complex] by binding.
  Evidence (PMID 29414516; Homo sapiens): The small subunit processome is the first precursor of the small eukaryotic ribosomal subunit. Eukaryotic ribosome biogenesis is initiated by the seven-subunit UtpA complex (Utp4, Utp5, Utp8, Utp9, Utp10, Utp15 & Utp17). UtpA binding and the presence of additional parts of the 5′ ETS appear to be required for the subsequent recruitment of the six-subunit UtpB complex (Utp1/Pwp2, Utp6, Utp12, Utp13, Utp18 & Utp21) and the [this complex] (U3 snoRNA, Nop1/fibrillarin, Snu13, Nop56 & Nop58)

FBL (rRNA 2'-O-methyltransferase fibrillarin) is a component of [this complex].
  Evidence (PMID 29414516; Homo sapiens): The small subunit processome is the first precursor of the small eukaryotic ribosomal subunit. Eukaryotic ribosome biogenesis is initiated by the seven-subunit UtpA complex (Utp4, Utp5, Utp8, Utp9, Utp10, Utp15 & Utp17). UtpA binding and the presence of additional parts of the 5′ ETS appear to be required for the subsequent recruitment of the six-subunit UtpB complex (Utp1/Pwp2, Utp6, Utp12, Utp13, Utp18 & Utp21) and the [this complex] (U3 snoRNA, Nop1/fibrillarin, Snu13, Nop56 & Nop58)

NOP56 (Nucleolar protein 56) is a component of [this complex].
  Evidence (PMID 29414516; Homo sapiens): The small subunit processome is the first precursor of the small eukaryotic ribosomal subunit. Eukaryotic ribosome biogenesis is initiated by the seven-subunit UtpA complex (Utp4, Utp5, Utp8, Utp9, Utp10, Utp15 & Utp17). UtpA binding and the presence of additional parts of the 5′ ETS appear to be required for the subsequent recruitment of the six-subunit UtpB complex (Utp1/Pwp2, Utp6, Utp12, Utp13, Utp18 & Utp21) and the [this complex] (U3 snoRNA, Nop1/fibrillarin, Snu13, Nop56 & Nop58)

NOP58 (Nucleolar protein 58) is a component of [this complex].
  Evidence (PMID 29414516; Homo sapiens): The small subunit processome is the first precursor of the small eukaryotic ribosomal subunit. Eukaryotic ribosome biogenesis is initiated by the seven-subunit UtpA complex (Utp4, Utp5, Utp8, Utp9, Utp10, Utp15 & Utp17). UtpA binding and the presence of additional parts of the 5′ ETS appear to be required for the subsequent recruitment of the six-subunit UtpB complex (Utp1/Pwp2, Utp6, Utp12, Utp13, Utp18 & Utp21) and the [this complex] (U3 snoRNA, Nop1/fibrillarin, Snu13, Nop56 & Nop58)

SNU13 (NHP2-like protein 1) is a component of [this complex].
  Evidence (PMID 29414516; Homo sapiens): The small subunit processome is the first precursor of the small eukaryotic ribosomal subunit. Eukaryotic ribosome biogenesis is initiated by the seven-subunit UtpA complex (Utp4, Utp5, Utp8, Utp9, Utp10, Utp15 & Utp17). UtpA binding and the presence of additional parts of the 5′ ETS appear to be required for the subsequent recruitment of the six-subunit UtpB complex (Utp1/Pwp2, Utp6, Utp12, Utp13, Utp18 & Utp21) and the [this complex] (U3 snoRNA, Nop1/fibrillarin, Snu13, Nop56 & Nop58)

small nucleolar RNA (small molecule) is a component of [this complex].
  Evidence (PMID 29414516; Homo sapiens): The small subunit processome is the first precursor of the small eukaryotic ribosomal subunit. Eukaryotic ribosome biogenesis is initiated by the seven-subunit UtpA complex (Utp4, Utp5, Utp8, Utp9, Utp10, Utp15 & Utp17). UtpA binding and the presence of additional parts of the 5′ ETS appear to be required for the subsequent recruitment of the six-subunit UtpB complex (Utp1/Pwp2, Utp6, Utp12, Utp13, Utp18 & Utp21) and the [this complex] (U3 snoRNA, Nop1/fibrillarin, Snu13, Nop56 & Nop58)

Regulated entity: U3 snoRNP
Identifier: SIGNOR-C589
Members: NOP56, SNU13, FBL, small nucleolar RNA, NOP58